Reaction: Cholesterol ester (from FULLR2) (MNXM10930) + 1-Docosahexaenoylglycerophosphocholine (MNXM744808) = cholesterol (MNXM726122) + phosphatidylcholine(1+) (MNXM726687)
Not balanced or not checked.
Compounds:
- Cholesterol ester (from FULLR2) (MNXM10930; biggM:xolest2_hs), C28H45O2*, charge 0, SMILES [*]C(=O)O[C@H]1CC[C@@]2(C)C(=CC[C@H]3[C@@H]4CC[C@H]([C@H](C)CCCC(C)C)[C@@]4(C)CC[C@@H]32)C1
- 1-Docosahexaenoylglycerophosphocholine (MNXM744808; biggM:pcholdoc_hs), C34H59NO7P, charge 1, SMILES CCCCCC/C=C/C/C=C/C/C=C/C/C=C/C/C=C/C/C=C/CCC(=O)OCC(O)COP(=O)(O)OCC[N+](C)(C)C
- cholesterol (MNXM726122; chebi:16113), C27H46O, charge 0, SMILES CC(C)CCC[C@@H](C)[C@H]1CC[C@H]2[C@@H]3CC=C4C[C@@H](O)CC[C@]4(C)[C@H]3CC[C@]12C
- phosphatidylcholine(1+) (MNXM726687; chebi:49183), C10H19NO8P*2, charge 1, SMILES [*]C(=O)OCC(COP(=O)(O)OCC[N+](C)(C)C)OC([*])=O

The same reaction in each source database:
- BiGG: Cholesterol ester (from FULLR2) + 1-Docosahexaenoylglycerophosphocholine = Chsterol c + Phosphatidylcholine (homo sapiens)

Names: Lecithin-Cholesterol Acyltransferase, Formation of 1-Docosahexaenoylglycerophosphocholine

Source identifiers: BiGG LCAT57e
MetaNetX MNXR159147
